TEX14 (Homo sapiens): relations recorded in PhosphoSitePlus

TEX14 has its phosphorylation controlled by CDK1 [PMID 22405274]; PLK1 [PMID 22405274].